Pathway: (R)-mevalonate biosynthesis
Organism: Methanococcus maripaludis (strain C7 / ATCC BAA-1331)

Class: Metabolic intermediate biosynthesis

Sub-pathway: (R)-mevalonate from acetyl-CoA
Step 2 of 3: Hydroxymethylglutaryl-CoA synthase, gene MmarC7_0458, UniProt A6VGF1, EC 2.3.3.10
  acetoacetyl-CoA + acetyl-CoA + H2O => (3S)-3-hydroxy-3-methylglutaryl-CoA + CoA + H(+) [RHEA:10188]
  Evidence for the pathway: by sequence model
